MNXR181054: alcohol dehydrogenase [NAD(P)+]

Reaction: 2-ethylhexan-1-ol + NADP(+) = 2-phenylacetaldehyde + NADPH
Not balanced or not checked.
Compounds:
- 2-ethylhexan-1-ol (MNXM4288; chebi:16011), C8H18O, charge 0, SMILES CCCCC(CC)CO
- NADP(+) (MNXM5; chebi:58349), C21H25N7O17P3, charge -3, SMILES NC(=O)C1=CC=C[N+]([C@@H]2O[C@H](COP(=O)([O-])OP(=O)([O-])OC[C@H]3O[C@@H](N4C=NC5=C4N=CN=C5N)[C@H](OP(=O)([O-])[O-])[C@@H]3O)[C@@H](O)[C@H]2O)=C1
- 2-phenylacetaldehyde (MNXM473; chebi:16424), C8H8O, charge 0, SMILES O=CCC1=CC=CC=C1
- NADPH (MNXM738702; chebi:57783), C21H26N7O17P3, charge -4, SMILES NC(=O)C1=CN([C@@H]2O[C@H](COP(=O)([O-])OP(=O)([O-])OC[C@H]3O[C@@H](N4C=NC5=C4N=CN=C5N)[C@H](OP(=O)([O-])[O-])[C@@H]3O)[C@@H](O)[C@H]2O)C=CC1
EC numbers: 1.1.1.71 (alcohol dehydrogenase [NAD(P)(+)])

The same reaction in each source database:
- ModelSEED rxn35717 (alcohol dehydrogenase [NAD(P)+]; ALCOHOL-DEHYDROGENASE-NADP+-RXN.c.metaexp.2-ETHYLHEXAN-1-OL_NADP_NADPH_PHENYLACETALDEHYDE; alcohol dehydrogenase [NAD(P)]; alcohol:NAD(P)+ oxidoreductase; aldehyde reductase (NADPH/NADH); retinal reductase): NADP + 2-Ethyl-1-hexanol = NADPH + 9 H+ + alpha-Tolualdehyde
